Organism: Homo sapiens
Source: UniProt tissue, tissue

Members (3):
1. FER, SLC7A6, SLC7A7

Category: Normal fibroblasts